Curated chemical-gene interactions, Comparative Toxicogenomics Database
Organism: Mus musculus

The compound results in increased expression of:
- Ifng, Il2, Il2ra, Tnf (PMID 20728597)

Interactions in context:
- CES2C protein results in increased hydrolysis of the compound (PMID 22513142)

Effects on cell and tissue processes:
- the compound results in increased positive regulation of CD4-positive, alpha-beta T cell activation, in CD4-Positive T-Lymphocytes (PMID 20728597)

Compound: 1-naphthaleneacetic acid (MeSH C034182)
